Organism: Saccharomyces cerevisiae S288C
Source: YeastCyc 27.5

Reactions in order:
1. S-adenosyl-L-methionine + H+ => CO2 + S-adenosyl 3-(methylthio)propylamine (EC 4.1.1.50)
   enzyme: S-adenosylmethionine decarboxylase, encoded by SPE2 (YOL052C); activated by putrescine; inhibited by methylglyoxalbis(guanylhydrazone), brocresine, S-adenosyl 3-(methylthio)propylamine (competitive), semicarbazide; Km S-adenosyl-L-methionine 90 µM; evidence: experimental, PMID 11526206, 1108876, 2266128, 7929015
2. spermidine + S-adenosyl 3-(methylthio)propylamine => H+ + spermine + S-methyl-5'-thioadenosine (EC 2.5.1.22)
   enzyme: spermine synthase, encoded by SPE4 (YLR146C); evidence: experimental, PMID 9753363

Genes (2): SPE2, SPE4

Pathway name: spermine and methylthioadenosine biosynthesis

Identifier: ARGSPECAT-PWY
Pathway class: Amide, Amidine, Amine, and Polyamine Biosynthesis
Linked pathways: spermine -> β-alanine biosynthesis; S-adenosyl-L-methionine -> S-adenosyl-L-methionine biosynthesis; spermidine -> spermidine biosynthesis I
Evidence: experimental
References: PMID 3157043, 9573363

Summary:
The polyamines (the most common of which are putrescine, spermidine, and spermine) are a group of positively charged organic polycations that are involved in many biological processes, including binding to nucleic acids, stabilizing membranes, and stimulating several enzymes [PMID 3157043, 4873311, 1409623, 2185470]. While it is clear that polyamines are essential for normal cell growth, we still do not fully understand their specific molecular functions in vivo [PMID 3157043]. putrescine and spermidine are found in all life forms, and spermine is found mostly in eukaryotes. A few bacterial species that were reported to contain spermine include Pseudomonas aeruginosa [PMID 4875413] and Geobacillus stearothermophilus [PMID 13538999].

Unlike spermidine, spermine is not essential for viability in eukaryotes. Exogenous spermine supported growth of spermidine-depleted cells only after its degradation into spermidine and spermine-defficient transgenic mice, which were generated by eliminating the SpmS gene, located on the X chromosome, were viable [PMID 9467015]. Although, the lack of spermine biosynthesis resulted in a phenotype in affected males that included symptoms of circling behavior, hyperactivity, head shaking, inner ear abnormalities, deafness, sterility, a profound postnatal growth retardation, and a propensity to sudden death. The symptoms were eliminated when the gene was overexpressed in the mice. These results showed that spermine synthesis is needed for normal growth, viability, and fertility in male mice [PMID 15459188].

In Saccharomyces cerevisiae the lack of SPE4 had no obvious manifestation on the mutant phenotype and the homozygous Δspe4 diploid cells sporulated normally indicating that spermine in yeast was not essential for growth and development. Hence, the role of spermine in yeast remains unclear and needs further research. The high amino acid identity (50%) between the spermidine synthase and spermine synthase prompted the suggestion that spermine synthase may have been descended from spermidine synthase by gene duplication [PMID 9573363].

spermine is formed by the addition of a propylamine moiety to spermidine, catalyzed by an aminopropyltransferase termed spermine synthase. The source of the propylamine group is decarboxylated S-adenosyl-L-methionine (S-adenosyl 3-(methylthio)propylamine) which is produced by the action of the pyruvoyl-containing enzyme S-adenosylmethionine decarboxylase. The other product of the aminopropyltransferase reaction is S-methyl-5'-thioadenosine (MTA), which is recycled back to L-methionine.
